A compound

## Pathways
- alpha-Linolenic acid metabolism (map00592)
- Biosynthesis of secondary metabolites (map01110)

Name of this compound: (Z,S)-Jasmolone
KEGG compound C23140
